MNXR196175: ditrans,tetracis-heptaprenyl-diphosphate:isopentenyl-diphosphate heptaprenylcistransferase

Reaction: diphosphate (MNXM11) + di-trans,poly-cis-octaprenyl diphosphate (MNXM1371162) = di-trans,poly-cis-heptaprenyl diphosphate (MNXM1371141) + isopentenyl diphosphate (MNXM83)
Mass and charge balanced.
Compounds:
- diphosphate (MNXM11; chebi:33019), HO7P2, charge -3, SMILES [H]OP(=O)([O-])OP(=O)([O-])[O-]
- di-trans,poly-cis-octaprenyl diphosphate (MNXM1371162; metacycM:CPD-9454), C40H65O7P2, charge -3, SMILES CC(C)=CCC/C(C)=C/CC/C(C)=C/CC/C(C)=C\CC/C(C)=C\CC/C(C)=C\CC/C(C)=C\CC/C(C)=C\COP(=O)([O-])OP(=O)([O-])[O-]
- di-trans,poly-cis-heptaprenyl diphosphate (MNXM1371141; metacycM:CPD-9455), C35H57O7P2, charge -3, SMILES CC(C)=CCC/C(C)=C/CC/C(C)=C/CC/C(C)=C\CC/C(C)=C\CC/C(C)=C\CC/C(C)=C\COP(=O)([O-])OP(=O)([O-])[O-]
- isopentenyl diphosphate (MNXM83; chebi:128769), C5H9O7P2, charge -3, SMILES C=C(C)CCOP(=O)([O-])OP(=O)([O-])[O-]
EC numbers: 2.5.1.-; 2.5.1.31 (ditrans,polycis-undecaprenyl-diphosphate synthase [(2E,6E)-farnesyl-diphosphate specific])

The same reaction in each source database:
- ModelSEED rxn14040 (ditrans,tetracis-heptaprenyl-diphosphate:isopentenyl-diphosphate heptaprenylcistransferase; R08751; ditrans,tetracis-heptaprenyl-diphosphate:isopentenyl-diphosphate; ditrans,tetracis-heptaprenyl-diphosphate:isopentenyl-diphosphateheptaprenylcistransferase): Isopentenyldiphosphate + ditrans,tetracis-Heptaprenyl diphosphate = PPi + H+ + ditrans,pentacis-Octaprenyl diphosphate
- ModelSEED rxn33047 (ditrans,tetracis-heptaprenyl-diphosphate:isopentenyl-diphosphate; ditrans,tetracis-heptaprenyl-diphosphate:isopentenyl-diphosphate heptaprenylcistransferase; ditrans,tetracis-heptaprenyl-diphosphate:isopentenyl-diphosphateheptaprenylcistransferase; rxn1017_p): Isopentenyldiphosphate + ditrans,tetracis-Heptaprenyl diphosphate = PPi + H+ + ditrans,pentacis-Octaprenyl diphosphate
